Pathway figure: Amino acid metabolic reprogramming in laryngeal squamous cell carcinoma (LSCC)
Paper: Metabolism and Metabolic Reprogramming in Laryngeal Squamous Cell Carcinoma. Barbara Verro, et al. Biomedicines. 2026 May;14(5). PMC13203446, F2
Automatic matches of the figure's words to Homo sapiens gene names (unchecked): PHGDH, SHMT2, CECR2

Caption: Amino acid metabolic reprogramming in laryngeal squamous cell carcinoma (LSCC). Amino acid metabolism is extensively rewired in LSCC to support biosynthesis, redox homeostasis, and adaptation to hypoxic stress. Enhanced glycolytic flux fuels the serine synthesis pathway through hypoxia-inducible factor-1α (HIF-1α)–mediated upregulation of phosphoglycerate dehydrogenase (PHGDH), while increased mitochondrial serine hydroxymethyltransferase 2 (SHMT2) activity promotes glycine production and nicotinamide adenine dinucleotide phosphate (NADPH) generation. Glutamine acts as a central metabolic hub, feeding the tricarboxylic acid (TCA) cycle via conversion to glutamate and α-ketoglutarate. Under hypoxic conditions, HIF-1α suppresses α-ketoglutarate dehydrogenase (αKGDH), promoting TCA rewiring and preserving glutamine-derived carbon skeletons for anabolic pathways, including nucleotide biosynthesis and UDP-N-acetylglucosamine (UDP-GlcNAc) production. Loss of the tumor suppressor CECR2 further enhances glutamine utilization, reinforcing mitochondrial adaptation and anabolic growth in LSCC
